Pathway figure: Showing the TRAIL signalling pathway: A) the apoptotic pathway induced by TRAIL; and B) the resistance to TRAIL induced apoptosis
Paper: Journey of TRAIL from Bench to Bedside and its Potential Role in Immuno-Oncology. George E. Naoum, et al. Oncol Rev. 2017 Mar 3;11(1):332. PMC5432952, Figure 1
Text mining of the figure suggests these Homo sapiens genes: TRAF4, TRAF6, TRAF7, BID, TRAF5, TRAF1, TRAF3, CFLAR, TNFSF10, TRAF2

Caption: Showing the TRAIL signalling pathway: A) the apoptotic pathway induced by TRAIL; and B) the resistance to TRAIL induced apoptosis. Binding of TRAIL and trimerisation of TRAIL death receptors leads to recruitment of FADD, an adaptor molecule that is capable of caspase-8 recruitment and activation. Apoptosis is either induced through direct caspase-8-mediated caspase-3 activation or through an amplification loop involving the mitochondria and the cleavage of the BH3-only protein Bid by caspase-8, cFLIP interferes with the generation of active caspase-8, attenuating the role of DISC. Adapted from Naoum et al., 2016.
